Possible Homo sapiens genes, matched automatically to the figure's text: IDO1, ALDH1A1, XBP1, CTNNB1, MSR1, WNT5A

Caption: Signaling pathways involved in tumor-mediated metabolic reprogramming of DCs. Several factors generated within the TME contribute to suppressed DC-dependent effector T-cell activation and enhanced generation of local Tregs. The Wnt–β-catenin pathway can also dominantly inhibit DC glycolysis (not shown). Common themes include inhibition of glycolysis, promotion of OXPHOS and the stimulation of IDO1 activity.
Paper: Role of dendritic cell metabolic reprogramming in tumor immune evasion. Michael P Plebanek, et al. Int Immunol. 2020 Jul;32(7):485-491. PMC7318778, F2
Pathway figure: Dendritic cell metabolic reprogramming in tumor immune evasion
